Regulon: PhnR regulon
Species: Caulobacter segnis ATCC 21756
Database: RegPrecise 3
Biological process: Phosphonate utilization; 2-aminoethylphosphonate utilization
Regulator family: GntR/Others
Regulator locus tag: Cseg_3203
Regulog: PhnR - Caulobacterales
Regulator type: Transcription factor
Regulation mode: repressor
Size: 11 genes in 3 operons
Method: comparative genomics reconstruction; positions are relative to the first gene's start codon

Regulated operons:
Operon COG3511-COG4341
  Site: AATCTGGTCTATACCAAACT at -40 (score 6)
  COG3511 (Cseg_3204): phospholipase C, phosphocholine-specific
  COG4341 (Cseg_3205): Predicted HD phosphohydrolase
Operon phnR-Cseg_3202
  Site: AGTTTGGTATAGACCAGATT at -151 (score 5.8)
  phnR (Cseg_3203): 2-aminoethylphosphonate uptake and metabolism regulator, GntR family
  Cseg_3202: conserved membrane protein, probable transporter
Operon omp-Cseg_3211-Cseg_3210-Cseg_3209-Cseg_3208-Cseg_3207-phnX
  Sites: GATTTGGTATAGTCCAAAAT at -208 (score 5.1); CCACTGGTCCATACCAGAGT at -37 (score 4.6)
  omp (Cseg_3212): TonB-dependent receptor
  Cseg_3211: hypothetical protein
  Cseg_3210: aspartyl/asparaginyl beta-hydroxylase
  Cseg_3209: TPR repeat-containing protein
  Cseg_3208: aspartyl/asparaginyl beta-hydroxylase
  Cseg_3207: FAD dependent oxidoreductase
  phnX (Cseg_3206): Phosphonoacetaldehyde hydrolase (EC 3.11.1.1)
